large subunit ribosomal protein L47
KEGG ortholog K17428
Symbol: MRPL47, NCM1

[Pathways]
Ribosome (map03010)

[Functional classification]
KEGG Orthology (KO) > Brite Hierarchies > Protein families: genetic information processing > Ribosome
Ribosome > Ribosomal proteins > Mitochondria/ Chloroplast > Large subunit
Ribosomal proteins [br01610.html] > Ribosomal proteins in prokaryotes and eukaryotes

[Genes in model organisms]
Homo sapiens (human): MRPL47
Mus musculus (house mouse): Mrpl47
Drosophila melanogaster (fruit fly): mRpL47
Caenorhabditis elegans (nematode): mrpl-47
Saccharomyces cerevisiae (budding yeast): MRPL4
Arabidopsis thaliana (thale cress): AT1G07830
Rattus norvegicus (rat): Mrpl47
Danio rerio (zebrafish): mrpl47
Schizosaccharomyces pombe (fission yeast): mrpl4
Oryza sativa japonica (Japanese rice): 4339986

[Cross-references]
GO: 0005762

[References]
Koc EC et al. The large subunit of the mammalian mitochondrial ribosome. Analysis of the complement of ribosomal proteins present. J Biol Chem 276:43958-69 (2001) PMID:11551941
